Reaction: L-N-Hydroxypolyhomomethionine + [Reduced NADPH---hemoprotein reductase] + Oxygen <=> L-N,N-Dihydroxypolyhomomethionine + [Oxidized NADPH---hemoprotein reductase] + H2O
KEGG reaction R11648

[Equation]
L-N-Hydroxypolyhomomethionine + [Reduced NADPH---hemoprotein reductase] + Oxygen <=> L-N,N-Dihydroxypolyhomomethionine + [Oxidized NADPH---hemoprotein reductase] + H2O

[Compounds]
H2O (C00001, H2O)
Oxygen (C00007, O2)
[Reduced NADPH---hemoprotein reductase] (C03024)
[Oxidized NADPH---hemoprotein reductase] (C03161)
L-N-Hydroxypolyhomomethionine (C21536, C5H11NO3S(CH2)n)
L-N,N-Dihydroxypolyhomomethionine (C21537, C5H11NO4S(CH2)n)

[Substrate-product pairs]
L-N-Hydroxypolyhomomethionine / L-N,N-Dihydroxypolyhomomethionine (RC01918)

[Enzymes]
homomethionine N-monooxygenase (EC 1.14.14.42)

[Comment]
the second step of three-step reaction (see R11646, R11647+R11648+R11649)

[Cross-references]
RHEA: 51979
